NCOA3: innate immunity interactions
Curated in InnateDB. Organism: Homo sapiens.

CCND1 physically interacts with NCOA3 (physical interaction; CCND1 dna). chromatin immunoprecipitation assays, epithelial cell, breast adenocarcinoma cell line, PMID 15808510; cross-linking study, PMID 15808510
CHUK interacts with NCOA3 (physical association). anti bait coimmunoprecipitation, epithelial cell, cervical cancer cell line, PMID 11971985; affinity chromatography technology, PMID 11971985; affinity chromatography technology, PMID 16051665
Complex of 4 interactors (physical association; CCND1 dna). coimmunoprecipitation, epithelial cell, breast adenocarcinoma cell line, PMID 15808510
EZH2 physically interacts with NCOA3 (physical interaction). coimmunoprecipitation, epithelial cell, breast adenocarcinoma cell line, PMID 17502350
IKBKB interacts with NCOA3 (physical association). anti bait coimmunoprecipitation, epithelial cell, cervical cancer cell line, PMID 11971985; affinity chromatography technology, PMID 11971985; affinity chromatography technology, PMID 16051665
IKBKG interacts with NCOA3 (physical association). anti bait coimmunoprecipitation, epithelial cell, cervical cancer cell line, PMID 11971985
NCOA3 interacts with ELAVL1 (physical association; NCOA3 rna). anti bait coimmunoprecipitation, epithelial cell, cervical cancer cell line, PMID 19322201
NCOA3 interacts with HOXA1 (physical association; HOXA1 dna). chromatin immunoprecipitation assay, epithelial cell, breast adenocarcinoma cell line, PMID 24619877
NCOA3 interacts with MYC (physical association; MYC dna). chromatin immunoprecipitation assays, epithelial cell, breast adenocarcinoma cell line, PMID 15808510; cross-linking study, PMID 15808510
NCOA3 interacts with RARB (physical association; RARB dna). chromatin immunoprecipitation assay, epithelial cell, breast adenocarcinoma cell line, PMID 24619877
NCOA3 physically interacts with CHUK (physical interaction). coimmunoprecipitation, epithelial cell, breast adenocarcinoma cell line, PMID 15808510; pull down, PMID 11971985; enzymatic study, PMID 11971985; enzymatic study, PMID 15383283
NCOA3 physically interacts with CREBBP (physical interaction). coimmunoprecipitation, epithelial cell, cervical cancer cell line, PMID 16227615; pull down, PMID 8616895; two hybrid, PMID 11076796; two hybrid, PMID 9192892; pull down, PMID 9192892; pull down, PMID 9346901; affinity chromatography technology, PMID 9346901; coimmunoprecipitation, PMID 15383283; affinity chromatography technology, PMID 9267036
PIN1 physically interacts with NCOA3 (physical interaction). gst pull down, epithelial cell, cervical cancer cell line, PMID 16227615; coimmunoprecipitation, epithelial cell, breast adenocarcinoma cell line, PMID 16227615; pull down, PMID 16227615; two hybrid, PMID 16227615